NAD(+) biosynthesis in Streptococcus pneumoniae (strain ATCC 700669 / Spain 23F-1)

Class: Cofactor biosynthesis

Sub-pathway: NAD(+) from deamido-NAD(+) (ammonia route)
Step 1 of 1: NH(3)-dependent NAD(+) synthetase, gene nadE (SPN23F13840), UniProt B8ZKX7, EC 6.3.1.5
  deamido-NAD(+) + NH4(+) + ATP = AMP + diphosphate + NAD(+) + H(+) [RHEA:21188]
  Evidence for the pathway: by sequence model
